Complex: SCF(TIR1) ubiquitin ligase complex, variant CUL2-RBX1B-ASK11
Organism: Arabidopsis thaliana
Complex Portal accession: CPX-1588
Also called: CRL1 complex; Cullin-RING Ligase 1 complex; Cullin-RING ubiquitin Ligase 1 complex; Cullin-Really Interesting New Gene E3 Ligase 1; Cullin-RING E3 ubiquitin ligase 1; SCF-TIR1 ubiquitin-ligase complex
Assembly: Heterotetramer

SCF-TIR1 is a member of the SCF (Skp1-Cullin-F-box) E3 ubiquitin ligase family, which catalyse the last step of ubiquitination cascade, promoting transfer of ubiquitin from an E2 enzyme to form a covalent bond with a substrate lysine. It perceives auxin signal and degrades Aux/IAA transcription repressors.

Properties: CUL2 is elongated and functions as a scaffold in the complex. ASK11 binds to the N-terminal region of CUL2 and acts as an adapter recruiting the F-box protein TIR1 which binds to indole-3-acetic acid (IAA) and the substrate, Aux/IAA transcription repressors. RBX1B binds to the C-terminal cullin-homology domain of CUL2 and recruits E2 enzyme. The leucine-rich repeat domain of TIR1 contains an inositol hexakisphosphate co-factor and recognizes auxin and the Aux/IAA polypeptide substrate through a single surface pocket. Anchored to the base of the TIR1 pocket, auxin binds to a partially promiscuous site. Docked on top of auxin, the Aux/IAA substrate peptide occupies the rest of the TIR1 pocket and completely encloses the hormone-binding site. By filling in a hydrophobic cavity at the protein interface, auxin enhances the TIR1-substrate interactions by acting as a molecular glue.

Gene Ontology: response to auxin (GO:0009733); SCF ubiquitin ligase complex (GO:0019005); auxin-activated signaling pathway (GO:0009734)

Components:
1. myo-inositol hexakisphosphate (CHEBI:17401), 1 copy
2. zinc(2+) (CHEBI:29105), 3 copies
3. ASK11 (SKP1-like protein 11, UniProt O49484), 1 copy
4. TIR1 (Protein TRANSPORT INHIBITOR RESPONSE 1, UniProt Q570C0), 1 copy
5. RBX1B (RING-box protein 1b, UniProt Q9M2B0), 1 copy
6. CUL2 (Cullin-2, UniProt Q9SRZ0), 1 copy

Ligands: indole-3-acetic acid (IAA) (CHEBI:16411)
EC: 2.3.2.27
Evidence: biological system reconstruction evidence based on inference from background scientific knowledge used in manual assertion (ECO:0005547)
References: PMID 21554755, PMID 17410169